Reaction: ATP + myo-Inositol <-> ADP + 1D-myo-Inositol monophosphate (SABIO-RK)

Zea mays: inositol 3-kinase (EC 2.7.1.64), MIK (Q5GA22). Source: The maize low-phytic acid 3 encodes a myo-inositol kinase that plays a role in phytic acid biosynthesis in developing seeds (PMID 15918884).
  - myo-Inositol + ATP => ADP + 1D-myo-Inositol monophosphate; tissue embryo; rate law Michaelis-Menten; recombinant; pH 7.2, 30 °C; concentration(ATP) 0.0004 M, concentration(unknown compound) 4 mg/ml, Km(myo-Inositol) 5.31e-05 M, concentration(myo-Inositol) 2.5e-06 to 0.0004 M, Vmax 8.15e-06 mol s^-1 g^-1
  - ATP + myo-Inositol => ADP + 1D-myo-Inositol monophosphate; tissue embryo; rate law Michaelis-Menten; recombinant; pH 7.2, 30 °C; concentration(unknown compound) 0.004 mg/ml, concentration(myo-Inositol) 0.0004 M, concentration(ATP) 2.5e-06 to 0.0004 M, Km(ATP) 3.6e-05 M